Canonical vs Non-Canonical AHR Signalling Pathways
The role of aryl hydrocarbon receptor signalling in COVID-19 pathology and its therapeutic potential. Saidon Mbambara, et al. Front Mol Med. 2025;5(NA). PMC12426032, F2

Overview of Canonical vs Non-Canonical AHR Signalling Pathways. The figure compares AHR activation via canonical and non-canonical signalling. In the canonical pathway, ligand-bound AHR translocates to the nucleus, dimerizes with ARNT, and regulates target gene transcription through XRE binding. The non-canonical pathway involves AHR activation by diverse ligands, initiating secondary signalling cascades (e.g., MAPK, calcium-mediated PKCα) and modulating gene expression via interactions with transcription factors beyond XRE targets

Text mining of the figure suggests these Homo sapiens genes: SRC, AHR, MT-CO2, TF, ARNT, CYP1A1, CYP1A2, TIPARP, AHRR
